OptFlux repository model AraGEM: dCTP drain
Organism: Arabidopsis thaliana
1 reaction.

1. Bc33
   dCTP_c [cytosol] -> dCTP_biomass [biomass] + Pyrophosphate_c [cytosol]